1-hexadecanoyl-2-(9Z-octadecenoyl)-sn-glycero-3-phosphate + H2O = 1-hexadecanoyl-2-(9Z-octadecenoyl)-sn-glycerol + phosphate
Rhea reaction RHEA:41255

Left side:
- 1-hexadecanoyl-2-(9Z-octadecenoyl)-sn-glycero-3-phosphate [1-palmitoyl-2-oleoyl-sn-glycero-3-phosphate(2−)]: CHEBI:64839; formula C37H69O8P, charge -2; SMILES CCCCCCCC/C=C\CCCCCCCC(=O)O[C@H](COC(=O)CCCCCCCCCCCCCCC)COP(=O)([O-])[O-]
- H2O [water]: CHEBI:15377; formula H2O, charge 0; SMILES O
Right side:
- 1-hexadecanoyl-2-(9Z-octadecenoyl)-sn-glycerol [1-palmitoyl-2-oleoyl-sn-glycerol]: CHEBI:75466; formula C37H70O5, charge 0; SMILES CCCCCCCC/C=C\CCCCCCCC(=O)O[C@@H](CO)COC(=O)CCCCCCCCCCCCCCC
- phosphate [hydrogenphosphate]: CHEBI:43474; formula HO4P, charge -2; SMILES O=P([O-])([O-])O
Reaction SMILES (left to right): [H][C@@](COC(=O)CCCCCCCCCCCCCCC)(COP(=O)([O-])[O-])OC(=O)CCCCCCC/C=C\CCCCCCCC.[H]O[H]>>CCCCCCCC/C=C\CCCCCCCC(=O)O[C@@H](CO)COC(=O)CCCCCCCCCCCCCCC.O=P([O-])([O-])O
Status: approved, chemically balanced.
Gene Ontology function: GO:0008195 phosphatidate phosphatase activity
Specific form of: a 1,2-diacyl-sn-glycero-3-phosphate + H2O = a 1,2-diacyl-sn-glycerol + phosphate (RHEA:27429)

Enzymes curated in Swiss-Prot (7 proteins, 5 organisms):
- Homo sapiens (Human): PLPP1, Phospholipid phosphatase 1 (O14494; physiological direction left-to-right; by similarity); LPIN1, Phosphatidate phosphatase LPIN1 (Q14693; physiological direction left-to-right; experimental; PMID:20231281)
- Rattus norvegicus (Rat): Plpp1, Phospholipid phosphatase 1 (O08564; physiological direction left-to-right; experimental; PMID:10359651)
- Cavia porcellus (Guinea pig): PLPP1, Phospholipid phosphatase 1 (O88956; physiological direction left-to-right; by similarity)
- Mus musculus (Mouse): Plpp1, Phospholipid phosphatase 1 (Q61469; physiological direction left-to-right; by similarity); Lpin1, Phosphatidate phosphatase LPIN1 (Q91ZP3; physiological direction left-to-right; by similarity)
- Sus scrofa (Pig): PLPP1, Phospholipid phosphatase 1 (P60588; physiological direction left-to-right; by similarity)

Literature: PMID:20231281, PMID:10359651
